mycobacterial sulfolipid biosynthesis

Organisms with evidence: Mycobacterium tuberculosis H37Rv
Source: MetaCyc
The source copy stores no step order; order and directions below are inferred from shared metabolites.

Reactions in order:
1. a palmitoyl-[acp] + H2O => palmitate + a soluble [acyl-carrier protein] + H+ (EC 3.1.2.14; RXN-9549)
   enzyme: acyl-[acp] thioesterase (fatty acyl-[acyl-carrier-protein] hydrolase FatB), gene not recorded
2. palmitate + ATP + H+ => (palmitoyl)adenylate + diphosphate (RXN-17320)
   enzyme: long-chain fatty acid adenylyltransferase [Mycobacterium tuberculosis], encoded by fadD23 (Rv3826)
3. (palmitoyl)adenylate + a holo-[(hydroxy)phthioceranic acid synthase] => a palmitoyl-[(hydroxy)phthioceranic acid synthase] + AMP + H+ (RXN-18540)
   enzyme: long-chain fatty acid adenylyltransferase [Mycobacterium tuberculosis], encoded by fadD23 (Rv3826)
   follows step 8
4. a palmitoyl-[(hydroxy)phthioceranic acid synthase] + 7 (S)-methylmalonyl-CoA + 13 NADPH + 20 H+ => a C37-hydroxyphthioceranyl-[(hydroxy)phthioceranic acid synthase] + 7 coenzyme A + 7 CO2 + 13 NADP+ + 6 H2O (EC 2.3.1.287; RXN-17323)
   enzyme: C37-hydroxyphthioceranyl-CoA synthase [Mycobacterium tuberculosis], encoded by msl2 (Rv3825c)
5. 3'-phosphoadenylyl-sulfate + α,α-trehalose => adenosine 3',5'-bisphosphate + 2-O-sulfo-α,α-trehalose + H+ (EC 2.8.2.37; RXN-15426)
   enzyme: trehalose 2-sulfotransferase [Mycobacterium tuberculosis], encoded by stf0 (Rv0295c); inhibited by adenosine 3',5'-bisphosphate (competitive)
6. a palmitoyl-[acp] + coenzyme A => palmitoyl-CoA + a soluble [acyl-carrier protein] (EC 2.3.1.-; RXN3O-9780)
   no enzyme is linked to this step in the database
7. palmitoyl-CoA + 2-O-sulfo-α,α-trehalose => 2'-palmitoyl-2-O-sulfo-α,α-trehalose + coenzyme A (EC 2.3.1.288; RXN-17318)
   enzyme: 2-O-sulfo trehalose palmitoyltransferase [Mycobacterium tuberculosis], encoded by papA2 (Rv3820c)
   follows step 5
8. a C37-hydroxyphthioceranyl-[(hydroxy)phthioceranic acid synthase] + 2'-palmitoyl-2-O-sulfo-α,α-trehalose => SL1278 + a holo-[(hydroxy)phthioceranic acid synthase] (EC 2.3.1.283; RXN-17319)
   enzyme: 2'-palmitoyl-2-O-sulfo-trehalose (hydroxy)phthioceranyltransferase [Mycobacterium tuberculosis], encoded by papA1 (Rv3824c)
   follows step 9, 4
9. 3 SL1278 => sulfolipid-2 + 2 2'-palmitoyl-2-O-sulfo-α,α-trehalose (EC 2.3.1.284; RXN-17317)
   enzyme: SL1278 hydroxyphthioceranyltransferase [Mycobacterium tuberculosis], encoded by chp1 (Rv3822); located in inner membrane (sensu Actinobacteria)

Genes (6): fadD23, msl2, stf0, papA2, papA1, chp1

Identifier: PWY-7746
Pathway class: Fatty Acid and Lipid Biosynthesis
Expected taxonomic range: Mycobacteriaceae
